Reaction: NADH + ubiquinone-6 = ubiquinol-2 + NAD(+)
Not balanced or not checked.
Compounds:
- NADH (MNXM10; chebi:57945), C21H27N7O14P2, charge -2, SMILES NC(=O)C1=CN([C@@H]2O[C@H](COP(=O)([O-])OP(=O)([O-])OC[C@H]3O[C@@H](N4C=NC5=C4N=CN=C5N)[C@H](O)[C@@H]3O)[C@@H](O)[C@H]2O)C=CC1
- ubiquinone-6 (MNXM1371361; chebi:52971), C39H58O4, charge 0, SMILES COC1=C(OC)C(=O)C(C/C=C(\C)CC/C=C(\C)CC/C=C(\C)CC/C=C(\C)CC/C=C(\C)CCC=C(C)C)=C(C)C1=O
- ubiquinol-2 (MNXM13204; chebi:167578), C19H28O4, charge 0, SMILES COC1=C(O)C(C)=C(C/C=C(\C)CCC=C(C)C)C(O)=C1OC
- NAD(+) (MNXM8; chebi:57540), C21H26N7O14P2, charge -1, SMILES NC(=O)C1=CC=C[N+]([C@@H]2O[C@H](COP(=O)([O-])OP(=O)([O-])OC[C@H]3O[C@@H](N4C=NC5=C4N=CN=C5N)[C@H](O)[C@@H]3O)[C@@H](O)[C@H]2O)=C1

The same reaction in each source database:
- ModelSEED: NADH + H+ + Ubiquinone-6 = NAD + QH2

Names: quinone reductase; Complex I dehydrogenase; DT-diaphorase; NAD(P)H dehydrogenase; NAD(P)H dehydrogenase (quinone); NAD(P)H menadione reductase; NAD(P)H-quinone dehydrogenase; NAD(P)H-quinone oxidoreductase; NAD(P)H2 dehydrogenase (quinone); NAD(P)H: (quinone-acceptor)oxidoreductase; NAD(P)H: menadione oxidoreductase; NAD(P)H:(quinone-acceptor) oxidoreductase; NAD(P)H:quinone oxidoreductase; NADH dehydrogenase (ubiquinone); NADH-menadione reductase; NQO1; NQOR-RXN.d.metaexp.NAD_NADH_UBIQUINOL-30_UBIQUINONE-6; QR1; Type I dehydrogenase; Ubiquinone reductase; dehydrogenase, reduced nicotinamide adenine dinucleotide (phosphate, quinone); diaphorase; flavoprotein NAD(P)H-quinone reductase; menadione oxidoreductase; menadione reductase; naphthoquinone reductase; p-benzoquinone reductase; phylloquinone reductase; reduced NAD(P)H dehydrogenase; reduced nicotinamide-adenine dinucleotide (phosphate) dehydrogenase; viologen accepting pyridine nucleotide oxidoreductase; vitamin K reductase; vitamin-K reductase; NADH-DEHYDROG-A-RXN.w.chlamyexp.UBIQUINOL-30_UBIQUINONE-6
EC numbers: 1.6.5.2 (NAD(P)H dehydrogenase (quinone)); 1.6.5.3 (Transferred entry: 7.1.1.2)
Source identifiers: ModelSEED rxn36933, ModelSEED rxn38901
MetaNetX MNXR182087
